A compound

Properties:
- Formula: C24H38O4
- Exact mass: 390.2770
- Mol weight: 390.56

Reactions:
- this compound + H2O <=> Mono-(2-ethylhexyl)phthalate + 2-Ethylhexan-1-ol (R04202, EC 3.1.1.60)

Pathways:
- Chemical carcinogenesis - receptor activation (map05207)

Classification:
- Endocrine disrupting compounds > Plasticizers and plastics > Phthalates

Name of this compound: Bis(2-ethylhexyl)phthalate
KEGG compound C03690
Also called: Di(2-ethylhexyl)phthalate; Dioctyl phthalate; DEHP

Cross-references:
- CAS: 117-81-7
- PubChem: 6464
- ChEBI: 17747
- KNApSAcK: C00035576
- J-GLOBAL: J2.909B
